Disease: Primary hyperchylomicronemia
KEGG disease H01784
Category: Inherited metabolic disorder

Primary hyperchylomicronemia is characterized by a marked hypertriglyceridemia due to the accumulation of chylomicron. The main clinical symptoms of this disorder are a huge increase in plasma triglyceride and cholesterol, and the presence of xanthomatous eruption, lipemia retinalis, hepatosplenomegaly, and the complication of acute pancreatitis. The genetic basis for primary hyperchylomicronemia is heterogeneous. Familial chylomicronemia (known as Fredrickson's classification of type 1 hyperlipoproteinemia) is a clinical condition showing the severest hypertriglyceridemia and is classically represented by two rare genetic disorders, i.e., familial lipoprotein lipase (LPL) deficiency and familial apolipoprotein C-II deficiency. Even rarer conditions such as circulating inhibitors of lipoprotein lipase and the presence of autoantibodies also cause type 1 hyperlipoproteinemia. More recently, patients with primary hyperchylomicronemia caused by mutations in the gene for glycosylphosphatidylinositol-anchored high density lipoprotein-binding protein 1 (GPIHBP1) or lipase maturation factor 1 (LMF1) were found. By contrast, the more commonly encountered polygenic chylomicronemia of adulthood, referred to as mixed dyslipidemia (known as type 5 hyperlipoproteinemia), can present later in life and is characterized by increased levels of hepatically derived triglyceride-rich lipoproteins and triglyceride-rich remnant particles together with reduced levels of HDL cholesterol.

Genes:
LPL (lipoprotein lipase)
APOC2 (apolipoprotein C2)
GPIHBP1 (glycosylphosphatidylinositol anchored high density lipoprotein binding protein 1)
LMF1 (lipase maturation factor 1)
APOA5 (apolipoprotein A5)

Pathways:
Cholesterol metabolism (hsa04979)
Glycerolipid metabolism (hsa00561)

Parent group:
Hyperlipidemia

Subgroups:
Hyperlipoproteinemia, type I
Hyperlipoproteinemia, type V

Classification:
Human diseases in ICD-11 classification > 05 Endocrine, nutritional or metabolic diseases > Metabolic disorders > Disorders of lipoprotein metabolism or certain specified lipidaemias > 5C80  Hyperlipoproteinaemia

Cross-references:
ICD-11: 5C80.1
MeSH: D006954 D008072
OMIM: 238600 207750 615947 246650 144650

References:
Gotoda T et al. Diagnosis and management of type I and type V hyperlipoproteinemia. J Atheroscler Thromb 19:1-12 (2012) PMID:22129523 [LPL, APOC2, GPIHBP1, LMF1]
Brahm AJ and Hegele RA. Chylomicronaemia--current diagnosis and future therapies. Nat Rev Endocrinol 11:352-62 (2015) PMID:25732519 [APOC2, GPIHBP1, LMF1, APOA5]
Yamashita S. [Primary hyperchylomicronemia]. Nihon Rinsho 71:1578-83 (2013)
Iwasaki M and Tada N. [Primary hyperchylomicronemia and gene defects]. Nihon Rinsho 57:2759-64 (1999)
